Organism: Homo sapiens
EC: 2.7.11.24
Location: Nucleus
General function: Involved in MAP kinase activity
Specific function: Acts as a transcriptional repressor. Binds to a [GC]AAA[GC] consensus sequence. Repress the expression of interferon gamma-induced genes. Seems to bind to the promoter of CCL5, DMP1, IFIH1, IFITM1, IRF7, IRF9, LAMP3, OAS1, OAS2, OAS3 and STAT1. Transcriptional activity is independent of kinase activity
Domains: Pkinase (PF00069)

Associated metabolites:
Magnesium; Sumatriptan; Adenosine triphosphate; ADP; Isoproterenol (PMID 20732414, 12963636, 13679574, 15138589, 15292328, 15689414); Arsenic trioxide (PMID 12426127, 12529330); Olomoucine (PMID 10592235)

Pathways:
Fc Epsilon Receptor I Signaling in Mast Cells (SMP00358); Insulin Signalling (SMP00391); Intracellular Signalling Through Adenosine Receptor A2a and Adenosine (SMP00320); Intracellular Signalling Through Adenosine Receptor A2b and Adenosine (SMP00321)

Gene Ontology:
Function: protein kinase activity; protein serine/threonine kinase activity; receptor signaling protein serine/threonine kinase activity; map kinase activity; adenyl nucleotide binding; binding; catalytic activity; transferase activity; transferase activity, transferring phosphorus-containing groups; kinase activity; nucleoside binding; purine nucleoside binding; adenyl ribonucleotide binding; atp binding
Process: metabolic process; phosphorus metabolic process; phosphate metabolic process; protein amino acid phosphorylation; cellular metabolic process; phosphorylation

References:
PMID 15489334, PMID 15592455, PMID 18669648, PMID 19690332, PMID 18691976, PMID 19369195, PMID 17081983, PMID 19413330, PMID 18083107, PMID 12665801, PMID 15951569, PMID 19534553, PMID 16094384, PMID 17389395, PMID 17192257, PMID 1540184, PMID 1319925, PMID 8794306, PMID 11912194, PMID 18211802, PMID 16581800, PMID 18435604, PMID 18296648, PMID 19879846

Protein: Mitogen-activated protein kinase 1 (gene MAPK1, UniProt P28482, HMDBP01190, locus 22q11.2|22q11.21); also called ERK-2, ERT1, Extracellular signal-regulated kinase 2, MAP kinase 1, MAP kinase 2, MAP kinase isoform p42, MAPK 1, MAPK 2, Mitogen-activated protein kinase 2, p42-MAPK